Compound: 1',2'-Dihydrochlorobactene
KEGG compound C15910

[Properties]
- Formula: C40H54
- Exact mass: 534.4226
- Mol weight: 534.85

[Reactions]
- gamma-Carotene <=> 1',2'-Dihydrochlorobactene (R07542)

[Classification]
- Lipids > PR  Prenol lipids > PR01 Isoprenoids > PR0107 C40 isoprenoids (tetraterpenes)

[Cross-references]
- PubChem: 47205228
- ChEBI: 80168
- LIPIDMAPS: LMPR01070164
- KNApSAcK: C00022820
- J-GLOBAL: J890.617C
